MNXR167548: reaction in the MetaNetX namespace

Reaction: N-hexanoyl-sphinganine (MNXM147202) + H2O (WATER) = hexanoate (MNXM1653) + sphinganine (MNXM733692)
Mass and charge balanced.

The same reaction in each source database:
- Rhea 38887: N-hexanoyl-sphinganine + H2O = hexanoate + sphinganine
